Curated chemical-gene interactions, Comparative Toxicogenomics Database
Organism: Gallus gallus

The compound results in increased expression of mRNA:
- CYP19A1, FOXL2 (PMID 32077375)

The compound results in decreased expression of mRNA:
- SOX9 (PMID 32077375)

Effects on cell and tissue processes:
- the compound affects embryo development ending in birth or egg hatching, in Embryo, Nonmammalian (PMID 32077375)
- the compound affects female gonad development, in Embryo, Nonmammalian, Ovary (PMID 32077375)
- the compound affects male gonad development, in Embryo, Nonmammalian, Testis (PMID 32077375)
- the compound results in increased negative regulation of angiogenesis, in Embryo, Nonmammalian (PMID 36587891)
- the compound affects paramesonephric duct development, in Embryo, Nonmammalian, Mullerian Ducts (PMID 32077375)

Compound: 4-methyl-2,4-bis(4-hydroxyphenyl)pent-1-ene (MeSH C504750)
